BIF-1 BECLIN 1 (SH3GLB1-BECN-UVRAG)
Signalling relations curated in SPIKE. Organism: Homo sapiens.
PHAGOCYTOSIS-related

- Complex with members: BECN1, SH3GLB1, UVRAG